MNXR173240: alpha-L-arabinan arabinofuranohydrolase

Reaction: beta-L-arabinofuranose = H2O
Not balanced or not checked.
Compounds:
- beta-L-arabinofuranose (MNXM730690; chebi:28272), C5H10O5, charge 0, SMILES OC[C@@H]1O[C@H](O)[C@H](O)[C@H]1O
- H2O (WATER; mnx:WATER), H2O, charge 0, SMILES [H]O[H]
EC numbers: 3.2.1.55 (non-reducing end alpha-L-arabinofuranosidase)

The same reaction in each source database:
- ModelSEED rxn15246 (alpha-L-arabinan arabinofuranohydrolase; R01762): H2O = beta-L-Arabinose
